NAT10: pathway-derived functional interactions
Reactome functional interaction network. Organism: Homo sapiens.

- NAT10 is acted on by [expression control] BCL3, MYC.
- NAT10 is functionally linked, without direction, to [same complex] THUMPD1.